LRRC73 (Homo sapiens): relations recorded in Comparative Toxicogenomics Database

LRRC73 is affected by 4,4'-sulfonyldiphenol [PMID 31601247]; Delta(9)-tetrahydrocannabinol [PMID 29691375]; Lactic Acid [PMID 30851411]; N-Nitrosopyrrolidine [PMID 32234424]; acrylamide [PMID 28959563, 32763439]; aflatoxin B1 [PMID 21641981, 22100608]; all-trans-retinoic acid [PMID 23724009]; benzo[a]pyrene [PMID 20106945]; bisphenol A [PMID 31601247]; cyclosporin A [PMID 25562108]; fulvestrant [PMID 31601247]; niclosamide [PMID 36318118]; paracetamol [PMID 29067470, 33387578]; sulforaphane [PMID 31838189]; triclosan [PMID 30510588]; valproic acid [PMID 25979313, 29154799].